Text mining of the figure suggests these Homo sapiens genes: RAD17, ATRIP, TOPBP1, ATR

Caption: The figure illustrates the steps that lead to the activation of ATR. The common signal for initiating an ATR dependent response is the presence of ssDNA. Due to the work of replicative helicases, ssDNA is most abundant during S phase, but there are other situations that can lead to ssDNA such as exposing the telomeric overhang, double-nicks generated during NER and resected DSB. ssDNA is rapidly coated by stabilizing proteins. RPA-coated ssDNA independently brings together the two components of the pathway. One one hand, RPA recruits ATRIP, which is in a complex with ATR and thus brings the kinase to the lesion. On the other hand, RPA recruits Rad17, which loads the 9-1-1. This complex is then essential to recruit and position the alosteric activator TopBP1. On close proximity, TopBP1 activates ATR.
Paper: The ATR barrier to replication-born DNA damage. Andrés J. López-Contreras, et al. DNA Repair (Amst). ;9(12):1249-1255. PMC3590793, F1
Pathway figure: ATR barrier to replication-born DNA damage
